# Mesyanzhinovviridae DNA polymerase I
KEGG ortholog K26662

Functional classification:
  KEGG Orthology (KO) > Not Included in Pathway or Brite > Unclassified: genetic information processing > Viral proteins
